Pathway figure: Diagram showing the theoretic pathway involved by chronic inflammation and cells of the immune system in prostate cancerogenesis (see discussion for details)
Paper: Chronic Inflammation in Prostate Biopsy Cores is an Independent Factor that Lowers the Risk of Prostate Cancer Detection and is Inversely Associated with the Number of Positive Cores in Patients Elected to a First Biopsy. Antonio B. Porcaro, et al. Curr Urol. 2016 May;9(2):82-92. PMC4911532, F5
Candidate Homo sapiens genes, from OCR of the figure and alias matching: TNF, IFNA1, IL1B, CD4, IL1A, IFNG

Caption: Diagram showing the theoretic pathway involved by chronic inflammation and cells of the immune system in prostate cancerogenesis (see discussion for details). Legend: TNF, tumour necrosis factor; IL-1, interleukin 1; IL-6, interleukin 6; IFN, interferon gamma.
